Regulator: STRN
Type: protein
Organism: Homo sapiens
Identifier: O43815
Protein name: Striatin

Targets:
STRN up-regulates the activity of PPP2CA by binding. PMID 29802198
STRN up-regulates the activity of PPP2CB by binding. PMID 29802198